ModelSEED biochemistry: compounds

Glucuronoxylan (cpd12408): formula C21H31O18R2, charge -1, mass 574.0; synonyms Glucuronoxylan D-glucuronate; glucuronoxylan D-glucuronate; KEGG C03866; reaction: S-Adenosyl-L-methionine + Glucuronoxylan <=> S-Adenosyl-homocysteine + H+ + 4-O-methylglucuronoxylan (rxn06657)
High-mannose oligosaccharide (cpd12409): KEGG C03867
Linoleoylphosphatidylcholine (cpd12410): formula C27H49NO8PR, charge 0, mass 547.0; SMILES *C(=O)OC(COC(=O)CCCCCCC/C=C\C/C=C\CCCCC)COP(=O)([O-])OCC[N+](C)(C)C; synonyms 2-Acyl-1-linoleoyl-sn-glycero-3-phosphocholine; KEGG C03873
N-Acetyl-beta-D-hexosaminide (cpd12413): formula C8H14NO6R, charge 0, mass 221.0; SMILES *O[C@@H]1O[C@H](CO)C(O)C(O)[C@H]1NC(C)=O; KEGG C03879
N-Tetradecanoylglycylpeptide (cpd12415): formula C18H32N2O4R, charge -1, mass 341.0; SMILES *C(=NC(=O)C(N)C(O)CCCCCCCCCCCCC)C(=O)[O-]; synonyms N-tetradecanoylglycyl-peptide; KEGG C03881; MetaCyc N-TETRADECANOYLGLYCYL-PEPTIDE; BiGG tglp; reaction: Myristoyl-CoA + Glycylpeptide <=> CoA + H+ + N-Tetradecanoylglycylpeptide (rxn06549)
Nucleoside 5'-phosphoacylate (cpd12416): formula C6H8O8PR2, charge -1, mass 241.0; SMILES *C(=O)OP(=O)([O-])OC[C@H]1O[C@@H](*)[C@H](O)[C@@H]1O; KEGG C03886
Peptide(N-Glu, Asp, Cystine) (cpd12417): formula C15H21N4O10RS2, charge -2, mass 480.0; SMILES *[NH2+]C(CCC(=O)[O-])C(=O)NC(CC(=O)[O-])C(=O)NC(CSSCC([NH3+])C(=O)[O-])C(=O)[O-]; KEGG C03890
Poly(alpha-L-1,4-guluronate) (cpd12419): formula C12H14O12R2, charge -2, mass 354.0; KEGG C03893
Peptide-L-methionine (S)-S-oxide (cpd12420): formula C6H10N2O3R2S, charge 0, mass 192.0; SMILES *NC(=O)[C@H](CC[S@](C)=O)NC(*)=O; KEGG C03895; reaction: H2O + trdox + Peptide-L-methionine <=> trdrd + Peptide-L-methionine (S)-S-oxide (rxn06595)
Protein(N-Glu, Asp, Cystine) (cpd12421): formula C15H19N4O10RS2, charge -4, mass 480.0; KEGG C03896
Yeast alpha-factor pheromone (cpd12423): KEGG C03903
alpha-N-Peptidyl-L-glutamate (cpd12424): formula C11H14N4O7R3, charge -1, mass 316.0; KEGG C03904; reaction: H2O + alpha-N-Peptidyl-L-glutamine <=> NH3 + alpha-N-Peptidyl-L-glutamate (rxn06658)
alpha-N-Peptidyl-L-glutamine (cpd12425): formula C11H16N5O6R3, charge 0, mass 316.0; KEGG C03905; reaction: H2O + alpha-N-Peptidyl-L-glutamine <=> NH3 + alpha-N-Peptidyl-L-glutamate (rxn06658)
3'-Phosphooligoribonucleotide (cpd12428): formula C15H22O19P3R3, charge -4, mass 603.0; KEGG C03924
Calmodulin N6-methyl-L-lysine (cpd12431): formula C8H16N3O2R2, charge 1, mass 187.0; SMILES *NC(=O)[C@H](CCCC[NH2+]C)NC(*)=O; synonyms [calmodulin]-N(6)-methyl-L-lysine; KEGG C03941; reaction: S-Adenosyl-L-methionine + Calmodulin L-lysine <=> S-Adenosyl-homocysteine + H+ + Calmodulin N6-methyl-L-lysine (rxn06570)
D-Galactosylglycosaminoglycan (cpd12432): KEGG C03942; reaction: UDP-galactose + Glycosaminoglycan <=> UDP + D-Galactosylglycosaminoglycan (rxn06544)
Immunoglobulin G glycopeptide (cpd12433): KEGG C03949
Peptide 3-hydroxy-L-aspartate (cpd12435): formula C5H5N2O5R2, charge -1, mass 175.0; SMILES *NC(=O)[C@@H](NC(*)=O)C(O)C(=O)[O-]; KEGG C03957; reaction: O2 + 2-Oxoglutarate + Peptide L-aspartate <=> CO2 + Succinate + Peptide 3-hydroxy-L-aspartate (rxn06576)
[RNA polymerase] (cpd12436): synonyms [DNA-directed RNA polymerase]; KEGG C03959; reaction: ATP + [RNA polymerase] <=> ADP + Phospho-[DNA-directed RNA polymerase] (rxn06662)
alpha-xylo-1,6-beta-D-Glucose (cpd12437): KEGG C03960
3'-Hydroxyloligoribonucleotide (cpd12440): formula C15H23O16P2R3, charge -2, mass 524.0; KEGG C03983
(D-Ala1->2Gro-1-P)n (cpd12441): formula C6H12NO7PR2, charge 0, mass 242.0; SMILES *OC[C@@H](COP(=O)([O-])O*)OC(=O)[C@@H](C)[NH3+]; synonyms Alanyl-poly(glycerolphosphate); alanyl-poly(glycerolphosphate); KEGG C03999; MetaCyc ALANYL-POLYGLYCEROLPHOSPHATE; reaction: ATP + D-Alanine + (D-Ala1->2Gro-1-P)n <=> ADP + Phosphate + H+ + D-Alanyl-alanyl-poly(glycerolphosphate) (rxn06669)
Blood coagulation Factor VIIIa (cpd12442): KEGG C04001
Fucosyl-asialo-agalacto-fetuin (cpd12443): KEGG C04008
N-Acetyl-D-galactosaminoglycan (cpd12445): KEGG C04018; reaction: H2O + N-Acetyl-D-galactosaminoglycan <=> Acetate + D-Galactosaminoglycan (rxn06603)
N-Acetyl-alpha-D-glucosaminide (cpd12446): formula C8H14NO6R, charge 0, mass 221.0; SMILES *O[C@H]1O[C@H](CO)[C@@H](O)[C@H](O)[C@H]1NC(C)=O; KEGG C04019
Phosphatidylinositol phosphate (cpd12447): formula C11H15O16P2R2, charge -3, mass 468.0; SMILES *C(=O)OCC(COP(=O)([O-])OC1C(O)C(O)C(OP(=O)([O-])[O-])C(O)C1O)OC(*)=O; synonyms 1,2-Diacyl-sn-glycero-3-phospho-(1'-inositol-4'-phosphate); KEGG C04021
alpha,omega-Dicarboxylic acid (cpd12448): formula C3H2O4, charge -2, mass 102.0; KEGG C04025; reaction: ATP + CoA + alpha,omega-Dicarboxylic acid <=> PPi + AMP + omega-Carboxyacyl-CoA (rxn06607)
alpha-N-Substituted L-arginine (cpd12449): formula C6H14N4O2R, charge 1, mass 174.0; SMILES *[NH2+][C@@H](CCC[NH+]=C(N)N)C(=O)[O-]; KEGG C04026
(3S)-3-Hydroxyacyl-hydrolipoate (cpd12450): formula C10H16O4RS2, charge -1, mass 265.0; SMILES *C(=O)C(O)[C@@H](CC[C@@H](S)CCS)CC(=O)[O-]; KEGG C04031
1,6-beta-D-Galactosylgalactogen (cpd12451): formula C24H42O21, charge 0, mass 666.0; synonyms (1->6)-beta-D-Galactosylgalactogen; KEGG C04034; reaction: UDP-galactose + Galactogen <=> UDP + H+ + 1,6-beta-D-Galactosylgalactogen (rxn06452)
Cytochrome c N6-methyl-L-lysine (cpd12453): formula C8H16N3O2R2, charge 1, mass 187.0; SMILES *NC(=O)[C@H](CCCC[NH2+]C)NC(*)=O; KEGG C04061; reaction: S-Adenosyl-L-methionine + Cytochrome c L-lysine <=> S-Adenosyl-homocysteine + H+ + Cytochrome c N6-methyl-L-lysine (rxn06602)
Heparin-glucosamine 3-O-sulfate (cpd12454): formula C12H14NO23R2S4, charge -5, mass 675.0; KEGG C04072; reaction: 3-phosphoadenylylsulfate + Heparin-glucosamine <=> Adenosine 3-5-bisphosphate + Heparin-glucosamine 3-O-sulfate (rxn06572)
Heparosan-N-sulfate L-iduronate (cpd12455): formula C12H17NO13R2S, charge -2, mass 419.0; KEGG C04073; reaction: Heparosan-N-sulfate D-glucuronate <=> Heparosan-N-sulfate L-iduronate (rxn06674)
Protein Ntau-methyl-L-histidine (cpd12457): formula C8H10R2N4O2, charge 0, mass 196.0; SMILES *NC(=O)[C@H](Cc1cn(C)cn1)NC(*)=O; synonyms Protein N(tau)-methyl-L-histidine; Protein N-tele-methyl-L-histidine; KEGG C04087; reaction: S-Adenosyl-L-methionine + Protein histidine <=> S-Adenosyl-homocysteine + H+ + Protein Ntau-methyl-L-histidine (rxn06199)
Ubiquitin C-terminal thiolester (cpd12459): KEGG C04090; reaction: H2O + Ubiquitin C-terminal thiolester <=> Thiol + Ubiquitin (rxn06163)
(S)-2-Hydroxymonocarboxylic acid (cpd12461): formula C2H2O3R, charge -1, mass 75.0; KEGG C04096
2-alpha-D-Mannosylheteroglycan (cpd12462): synonyms 2-alpha-D-Mannosyl-heteroglycan; KEGG C04097; reaction: GDP-mannose + Heteroglycan <=> GDP + 2-alpha-D-Mannosylheteroglycan (rxn06479)
3-alpha-D-Mannosylheteroglycan (cpd12463): synonyms 3-alpha-D-Mannosyl-heteroglycan; KEGG C04098; reaction: GDP-mannose + Heteroglycan <=> GDP + 3-alpha-D-Mannosylheteroglycan (rxn06480)
1,4-alpha-D-Glucooligosaccharide (cpd12464): formula C18H30O15R2, charge 0, mass 488.0; SMILES *O[C@H]1O[C@H](CO)[C@@H](O[C@H]2O[C@H](CO)[C@@H](O[C@H]3O[C@H](CO)C(*)[C@H](O)[C@H]3O)[C@H](O)[C@H]2O)[C@H](O)[C@H]1O; KEGG C04099; MetaCyc CPD-8576; reaction: S-Adenosyl-L-methionine + 1,4-alpha-D-Glucooligosaccharide <=> S-Adenosyl-homocysteine + H+ + Oligosaccharide containing 6-methyl-D-glucose units (rxn06679)
4-Substituted phenylacetonitrile (cpd12465): formula C8H6NR, charge 0, mass 117.0; SMILES *c1ccc(CC#N)cc1; KEGG C04116
5'-Phospho-RNA 3'-mononucleotide (cpd12466): formula C15H21O22P4R3, charge -6, mass 682.0; KEGG C04117
[Isocitrate dehydrogenase (NADP+)] (cpd12467): formula C4H6N2O3R2, charge 0, mass 132.0; SMILES *NC(=O)[C@H](CO)NC(*)=O; KEGG C04125; reaction: ATP + [Isocitrate dehydrogenase (NADP+)] <=> ADP + H+ + [Isocitrate dehydrogenase (NADP+)] phosphate (rxn06680)
Low-density lipoprotein L-serine (cpd12468): formula C4H6N2O3R2, charge 0, mass 132.0; SMILES *NC(=O)[C@H](CO)NC(*)=O; KEGG C04128; reaction: ATP + Low-density lipoprotein L-serine <=> ADP + H+ + Low-density lipoprotein O-phospho-L-serine (rxn06681)
Membrane-derived oligosaccharide (cpd12469): synonyms derived oligosaccharide; KEGG C04129
Monoamide of a dicarboxylic acid (cpd12470): formula C3H4NO3, charge -1, mass 102.0; KEGG C04131; reaction: H2O + Monoamide of a dicarboxylic acid <=> NH3 + Dicarboxylate (rxn06489)
N-Acetyl-alpha-D-galactosaminide (cpd12471): formula C8H14NO6R, charge 0, mass 221.0; SMILES *O[C@H]1O[C@H](CO)[C@H](O)[C@H](O)[C@H]1NC(C)=O; synonyms Alpha-Acetylgalactosaminides; an N-acetyl-alpha-D-galactosaminide; KEGG C04134; MetaCyc Alpha-Acetylgalactosaminides; reaction: N-Acetyl-alpha-D-galactosaminide + UDP-D-galactopyranose <=> UDP + H+ + beta-D-Galactosyl-1,3-N-acetyl-D-galactosaminyl-R (rxn46418)
N-Acetyl-D-galactosaminyl-R (cpd12472): formula C8H14NO6R, charge 0, mass 221.0; SMILES *O[C@@H]1O[C@H](CO)[C@H](O)[C@H](O)[C@H]1NC(C)=O; synonyms N-Acetyl-beta-D-galactosaminyl-R; KEGG C04135; reaction: UDP-N-acetylglucosamine + N-Acetyl-D-galactosaminyl-R <=> UDP + H+ + N-Acetyl-beta-D-glucosaminyl-1,3-N-acetyl-D-galactosaminyl-R (rxn06396)
N-Acyl-D-glucosamine 6-phosphate (cpd12473): formula C7H11NO9PR, charge -2, mass 286.0; SMILES *C(=O)N[C@H]1C(O)O[C@H](COP(=O)([O-])[O-])[C@@H](O)[C@@H]1O; KEGG C04136; reaction: N-Acyl-D-mannosamine 6-phosphate <=> N-Acyl-D-glucosamine 6-phosphate (rxn06240)
Phospho-beta-adrenergic receptor (cpd12474): formula C4H5N2O6PR2, charge -2, mass 211.0; SMILES *NC(=O)[C@H](COP(=O)([O-])[O-])NC(*)=O; synonyms [beta-Adrenergic receptor] phosphate; [beta-adrenergic receptor]-phosphate; KEGG C04141; reaction: ATP + beta-Adrenergic receptor <=> ADP + H+ + Phospho-beta-adrenergic receptor (rxn06357)
Protein N(omega)-Methyl-L-arginine (cpd12476): formula C8H16N5O2R2, charge 1, mass 216.0; KEGG C04143
alpha-Tubulin N6-acetyl-L-lysine (cpd12477): formula C9H15N3O3R2, charge 0, mass 215.0; SMILES *NC(=O)[C@H](CCCCNC(C)=O)NC(*)=O; synonyms [alpha-Tubulin]-N6-acetyl-L-lysine; KEGG C04149; reaction: Acetyl-CoA + alpha-Tubulin L-lysine <=> CoA + H+ + alpha-Tubulin N6-acetyl-L-lysine (rxn06616)
rRNA containing N2-methylguanine (cpd12479): formula C21H28N5O20P3R2, charge -4, mass 687.0; KEGG C04153; reaction: S-Adenosyl-L-methionine + rRNA <=> S-Adenosyl-homocysteine + rRNA containing N2-methylguanine (rxn07214)
tRNA containing a thionucleotide (cpd12487): KEGG C04161; reaction: L-Cysteine + 'Activated' tRNA <=> L-Serine + tRNA containing a thionucleotide (rxn06532)
Glycoprotein phosphatidylinositol (cpd12490): KEGG C04195; reaction: H2O + Glycoprotein phosphatidylinositol <=> Glycoprotein inositol + 1,2-diacyl-sn-glycerol 3-phosphate (rxn06604)
Heparosan-N-sulfate D-glucuronate (cpd12491): formula C12H17NO13R2S, charge -2, mass 419.0; KEGG C04196; reaction: Heparosan-N-sulfate D-glucuronate <=> Heparosan-N-sulfate L-iduronate (rxn06674)
Inhibitor of serine endopeptidase (cpd12492): KEGG C04198
Phospho-[tyrosine-3-monoxygenase] (cpd12495): KEGG C04214; reaction: ATP + [Tyrosine-3-monoxygenase] <=> ADP + Phospho-[tyrosine-3-monoxygenase] (rxn06635)
3-Acetylenic fatty acyl thioesters (cpd12497): formula C4H2OR2S, charge 0, mass 100.0; SMILES *C#CCC(=O)S*; KEGG C04235
5'-Dephospho-RNA 3'-mononucleotide (cpd12498): formula C15H22O19P3R3, charge -4, mass 603.0; KEGG C04239
DNA (containing Holliday junction) (cpd12501): KEGG C04249
DNA containing 6-O-methylguanine (cpd12502): formula C21H28N5O17P3R2, charge -4, mass 718.0; KEGG C04250; reaction: Protein L-cysteine + DNA containing 6-O-methylguanine <=> Protein S-methyl-L-cysteine + DNA containing guanine (rxn06647)